CssSR two-component signal transduction system

Organism: Bacillus subtilis 168
Source: BsubCyc 2.6

Identifier: PWY8J2-5
Pathway class: Signal transduction pathways

Reactions in order:
1. cssS (BSU33020) product [cell envelope (sensu Gram-positive Bacteria)] + cssR (BSU33010) product [cytosol] => cssS (BSU33020) product [cell envelope (sensu Gram-positive Bacteria)] + cssR (BSU33010) product [cytosol] (RXN8J2-14)
   no enzyme is linked to this step in the database
2. ATP [cytosol] + cssS (BSU33020) product [cell envelope (sensu Gram-positive Bacteria)] => ADP [cytosol] + cssS (BSU33020) product [cell envelope (sensu Gram-positive Bacteria)] (RXN8J2-15)
   no enzyme is linked to this step in the database

Genes (2): cssR, cssS
